Pathway figure: Access to the CNS: Biomarker Strategies for Dopaminergic Treatments
Paper: Access to the CNS: Biomarker Strategies for Dopaminergic Treatments. Willem Johan van den Brink, et al. Pharm Res. 2018;35(3):64. PMC5814527, Fig. 1
Possible Homo sapiens genes, matched automatically to the figure's text: AVPR2, COMT, ATP2A2

Caption: A Representation of the dopamine pathway architecture in the brain. B Illustration of the dopamine production and degradation, as well as the synaptic signaling.
